ANXA1 (annexin A1)
Signalling relations curated in SPIKE. Organism: Homo sapiens.

- Upstream: ATM regulates (effect not stated) ANXA1 by phosphorylation. Shelly
- Upstream: ABL1 regulates (effect not stated) ANXA1 by phosphorylation [Colicelli 2010, PMID 20841568] [ 0, PMID 2457390]
- Downstream: ANXA1 activates (+) FPR2 by physical interaction [Cattaneo 2010, PMID 21042851]
- Interacts with: ATG4B (IP) [PMID 20562859]; ACTB (Y2H) [PMID 17145710]; KRT8 (IP) [PMID 16189514]; TGM2 (IP) [PMID 16189514]; S100A11 (IP) [PMID 16189514]; DLG3 (Y2H) [PMID 17145710, 17353931]; EGFR [PMID 15581623]; NFKBIA (Y2H) [PMID 14743216, 17145710]; FPR1 (IP) [PMID 16189514]; PPM1B (Y2H) [PMID 17145710, 17353931]; PPP2CB (IP) [PMID 17353931]; YWHAZ [PMID 15161933]